ETFRF1 (Homo sapiens): relations recorded in Comparative Toxicogenomics Database
Pathway Commons computed the links between genes from records about chemicals. Many just mean that two genes share a chemical or a treatment in the cited papers.

ETFRF1 has its expression controlled by NOG [PMID 27188386].
ETFRF1 is affected by (-)-epigallocatechin 3-gallate [PMID 22079256]; 17beta-estradiol [PMID 23019147]; 2,3,7,8-tetrachlorodibenzodioxine [PMID 21570461, 22574217]; 2-methylcholine [PMID 21179406]; Arsenic [PMID 25304211]; Lactic Acid [PMID 30851411]; N(alpha)-methyl-L-tryptophan [PMID 31054353]; aflatoxin B1 [PMID 27153756]; aristolochic acid A [PMID 33212167]; atrazine [PMID 22378314]; benzo[a]pyrene [PMID 32234424]; cisplatin [PMID 27392435]; cyclosporin A [PMID 19770486, 20106945, 25562108]; dicrotophos [PMID 28302478]; dorsomorphin [PMID 27188386]; doxorubicin [PMID 29803840]; folic acid [PMID 21867686]; methyl methanesulfonate [PMID 23649840]; methylmercury chloride [PMID 28001369]; potassium chromate [PMID 22079256]; sodium arsenite [PMID 28589171]; trichostatin A [PMID 26272509, 27188386]; urethane [PMID 28818685]; valproic acid [PMID 29154799].